iECUMN_1333: Oxidative Phosphorylation
Organism: Escherichia coli UMN026
51 reactions and 90 genes.

reaction | equation | compartment | EC | gene rule | PMID
ATPS4rpp: ATP synthase (four protons for one ATP) (periplasm) | ADP [cytosol] + 4 H+ [periplasm] + Phosphate [cytosol] <-> ATP [cytosol] + H2O [cytosol] + 3 H+ [cytosol] | several | 3.6.3.14 | ((atpF and atpE and atpB) and (atpC and atpD and atpG and atpA and atpH) and atpI) or ((atpF and atpE and atpB) and (atpC and atpD and atpG and atpA and atpH)) | -
CRNBTCT: Gamma-butyrobetainyl-CoA: carnitine CoA transferase | Gamma-butyrobetainyl-CoA + L-Carnitine <-> L-Carnitinyl-CoA + Gamma-butyrobetaine | cytosol | 2.8.3.21 | caiB | -
CRNCAR: Carnitine-CoA racemase | L-Carnitinyl-CoA <-> D-carnitinyl-CoA | cytosol | 5.1.1 | caiD | -
CRNCBCT: Crotonobetainyl-CoA: carnitine CoA transferase | L-Carnitine + Crotonobetainyl-CoA <-> L-Carnitinyl-CoA + Crotonobetaine | cytosol | 2.8.3.21 | caiB | -
CRNCDH: Carnityl-CoA dehydratse | L-Carnitinyl-CoA <-> Crotonobetainyl-CoA + H2O | cytosol | 4.2.1.149 | caiD | -
CTBTCAL2: Crotonobetaine-CoA Ligase | ATP + CoA + Crotonobetaine -> ADP + Crotonobetainyl-CoA + Phosphate | cytosol | - | caiC | -
CRNCAL2: Carnitine-CoA Ligase | ATP + CoA + L-Carnitine -> ADP + L-Carnitinyl-CoA + Phosphate | cytosol | - | caiC | -
CRNDCAL2: D-Carnitine-CoA Ligase | ATP + CoA + D-Carnitine -> ADP + D-carnitinyl-CoA + Phosphate | cytosol | - | caiC | -
CYTBDpp: Cytochrome oxidase bd (ubiquinol-8: 2 protons) (periplasm) | 2 H+ [cytosol] + 0.5 O2 [cytosol] + Ubiquinol-8 [cytosol] -> H2O [cytosol] + 2 H+ [periplasm] + Ubiquinone-8 [cytosol] | several | - | (appC and appB) or (cydA and cydB) | -
CYTBO3_4pp: Cytochrome oxidase bo3 (ubiquinol-8: 4 protons) (periplasm) | 4 H+ [cytosol] + 0.5 O2 [cytosol] + Ubiquinol-8 [cytosol] -> H2O [cytosol] + 4 H+ [periplasm] + Ubiquinone-8 [cytosol] | several | - | cyoD and cyoC and cyoB and cyoA | -
FDH4pp: Formate dehydrogenase (quinone-8) (periplasm) | Formate [periplasm] + 2 H+ [cytosol] + Ubiquinone-8 [cytosol] -> CO2 [periplasm] + H+ [periplasm] + Ubiquinol-8 [cytosol] | several | - | (fdoI and fdoH and fdnG) or (fdnG and fdnH and fdnI) | -
G3PD5: Glycerol-3-phosphate dehydrogenase (ubiquinone-8) | Glycerol 3-phosphate + Ubiquinone-8 -> Dihydroxyacetone phosphate + Ubiquinol-8 | cytosol | - | (glpA and glpB and glpC) or glpD | -
GLCDpp: Glucose dehydrogenase (ubiquinone-8 as acceptor) (periplasm) | D-Glucose [periplasm] + H2O [periplasm] + Ubiquinone-8 [cytosol] -> D-Gluconate [periplasm] + H+ [periplasm] + Ubiquinol-8 [cytosol] | several | - | gcd or yliI | -
HYD1pp: Hydrogenase (ubiquinone-8: 2 protons) (periplasm) | Hydrogen [cytosol] + 2 H+ [cytosol] + Ubiquinone-8 [cytosol] -> 2 H+ [periplasm] + Ubiquinol-8 [cytosol] | several | - | (hyaA and hyaB and hyaC) or (hybC and hybB and hybA and hybO) or (hycG and hycF and hyfG and hycD and hycC and hycB) | -
LDH_D2: D-lactate dehydrogenase | D-Lactate + Ubiquinone-8 -> Pyruvate + Ubiquinol-8 | cytosol | - | dld | -
POX: Pyruvate oxidase | H2O + Pyruvate + Ubiquinone-8 -> Acetate + CO2 + Ubiquinol-8 | cytosol | - | poxB | -
L_LACD2: L-Lactate dehydrogenase (ubiquinone) | L-Lactate + Ubiquinone-8 -> Pyruvate + Ubiquinol-8 | cytosol | 1.1.2.3 | lldD or (ykgE and ykgF and ykgG) | -
NADH16pp: NADH dehydrogenase (ubiquinone-8 & 3 protons) (periplasm) | 4 H+ [cytosol] + NADH [cytosol] + Ubiquinone-8 [cytosol] -> 3 H+ [periplasm] + NAD+ [cytosol] + Ubiquinol-8 [cytosol] | several | 1.6.5.3 | nuoN and nuoM and nuoL and nuoK and nuoJ and nuoI and nuoH and nuoG and nuoF and nuoE and nuoC and nuoB and nuoA | -
NADH5: NADH dehydrogenase (ubiquinone-8 ) | H+ + NADH + Ubiquinone-8 -> NAD+ + Ubiquinol-8 | cytosol | - | ndh | -
NADPHQR2: NADPH Quinone Reductase (Ubiquinone-8) | H+ + NADPH + Ubiquinone-8 -> NADP+ + Ubiquinol-8 | cytosol | - | mdaB | -
NADTRHD: NAD transhydrogenase | NAD+ + NADPH -> NADH + NADP+ | cytosol | 1.6.1.3, 1.6.1.2, 1.6.1.1 | sthA or (pntB and pntA) | -
NO3R1pp: Nitrate reductase (Ubiquinol-8) (periplasm) | 2 H+ [cytosol] + Nitrate [cytosol] + Ubiquinol-8 [cytosol] -> H2O [cytosol] + 2 H+ [periplasm] + Nitrite [cytosol] + Ubiquinone-8 [cytosol] | several | - | (narV and narW and narH and narG) or (narG and narH and narJ and narI) | -
NTRIR2x: Nitrite Reductase (NADH) | 5 H+ + 3 NADH + Nitrite -> 2 H2O + 3 NAD+ + Ammonium | cytosol | 1.7.1.4, 1.7.1.15 | nirB and nirD | -
PPK2: Polyphosphate kinase | ATP + Diphosphate <-> ADP + Inorganic triphosphate | cytosol | - | ppk | -
PPK: Polyphosphate kinase | ATP + Phosphate <-> ADP + Diphosphate | cytosol | - | ppk | -
QMO2: Quinol monooxygenase (Ubiquinol-8) | 2 O2 + Ubiquinol-8 -> 2 H+ + 2 Superoxide anion + Ubiquinone-8 | cytosol | - | ygiN | -
SUCDi: Succinate dehydrogenase (irreversible) | Ubiquinone-8 + Succinate -> Fumarate + Ubiquinol-8 | cytosol | - | sdhC and sdhD and sdhA and sdhB | -
THD2pp: NAD(P) transhydrogenase (periplasm) | 2 H+ [periplasm] + NADH [cytosol] + NADP+ [cytosol] -> 2 H+ [cytosol] + NAD+ [cytosol] + NADPH [cytosol] | several | 1.6.1.1 | pntB and pntA | -
TRDR: Thioredoxin reductase (NADPH) | H+ + NADPH + Oxidized thioredoxin -> NADP+ + Reduced thioredoxin | cytosol | 1.8.1.9, 1.6.4.5 | (trxA and trxB) or (trxB and trxC) | -
CYTBD2pp: Cytochrome oxidase bd (menaquinol-8: 2 protons) (periplasm) | 2 H+ [cytosol] + Menaquinol 8 [cytosol] + 0.5 O2 [cytosol] -> H2O [cytosol] + 2 H+ [periplasm] + Menaquinone 8 [cytosol] | several | - | appC and appB | -
FDH5pp: Formate Dehydrogenase (menaquinone-8) (periplasm) | Formate [periplasm] + 2 H+ [cytosol] + Menaquinone 8 [cytosol] -> CO2 [periplasm] + H+ [periplasm] + Menaquinol 8 [cytosol] | several | - | (fdnG and fdnH and fdnI) or (fdoI and fdoH and fdnG) | -
DMSOR1: Dimethyl sulfoxide reductase (Menaquinol 8) | Dimethyl sulfoxide + Menaquinol 8 -> Dimethyl sulfide + H2O + Menaquinone 8 | cytosol | - | dmsA and dmsB and dmsC | -
G3PD6: Glycerol-3-phosphate dehydrogenase (menaquinone-8) | Glycerol 3-phosphate + Menaquinone 8 -> Dihydroxyacetone phosphate + Menaquinol 8 | cytosol | - | glpA and glpB and glpC | -
NO3R2pp: Nitrate reductase (Menaquinol-8) (periplasm) | 2 H+ [cytosol] + Menaquinol 8 [cytosol] + Nitrate [cytosol] -> H2O [cytosol] + 2 H+ [periplasm] + Menaquinone 8 [cytosol] + Nitrite [cytosol] | several | - | (narV and narW and narH and narG) or (narG and narH and narJ and narI) | -
HYD2pp: Hydrogenase (menaquinone8: 2 protons) (periplasm) | Hydrogen [cytosol] + 2 H+ [cytosol] + Menaquinone 8 [cytosol] -> 2 H+ [periplasm] + Menaquinol 8 [cytosol] | several | - | (hyaA and hyaB and hyaC) or (hybC and hybB and hybA and hybO) | -
QMO3: Quinol monooxygenase (menaquinol 8) | Menaquinol 8 + 2 O2 -> 2 H+ + Menaquinone 8 + 2 Superoxide anion | cytosol | - | ygiN | -
L_LACD3: L-Lactate dehydrogenase (menaquinone) | L-Lactate + Menaquinone 8 -> Menaquinol 8 + Pyruvate | cytosol | 1.1.2.3 | lldD or (ykgE and ykgF and ykgG) | -
TMAOR1: Trimethylamine N-oxide reductase (menaquinol 8) | H+ + Menaquinol 8 + Trimethylamine N-oxide -> H2O + Menaquinone 8 + Trimethylamine | cytosol | - | dmsA and dmsB and dmsC | -
NADH10: NADH dehydrogenase (menaquinone-8 & 0 protons) | H+ + Menaquinone 8 + NADH -> Menaquinol 8 + NAD+ | cytosol | - | ndh | -
TMAOR1pp: Trimethylamine N-oxide reductase (menaquinol 8) (periplasm) | H+ [periplasm] + Menaquinol 8 [cytosol] + Trimethylamine N-oxide [periplasm] -> H2O [periplasm] + Menaquinone 8 [cytosol] + Trimethylamine [periplasm] | several | - | torC and torA | -
NADH17pp: NADH dehydrogenase (menaquinone-8 & 3 protons) (periplasm) | 4 H+ [cytosol] + Menaquinone 8 [cytosol] + NADH [cytosol] -> 3 H+ [periplasm] + Menaquinol 8 [cytosol] + NAD+ [cytosol] | several | 1.6.5.3 | nuoN and nuoM and nuoL and nuoK and nuoJ and nuoI and nuoH and nuoG and nuoF and nuoE and nuoC and nuoB and nuoA | -
DMSOR1pp: Dimethyl sulfoxide reductase (Menaquinol 8) (periplasm) | Dimethyl sulfoxide [periplasm] + Menaquinol 8 [cytosol] -> Dimethyl sulfide [periplasm] + H2O [periplasm] + Menaquinone 8 [cytosol] | several | - | - | -
NADPHQR3: NADPH Quinone Reductase (Menaquinone-8) | H+ + Menaquinone 8 + NADPH -> Menaquinol 8 + NADP+ | cytosol | - | mdaB | -
DMSOR2: Dimethyl sulfoxide reductase (Demethylmenaquinol 8) | 2-Demethylmenaquinol 8 + Dimethyl sulfoxide -> 2-Demethylmenaquinone 8 + Dimethyl sulfide + H2O | cytosol | - | dmsA and dmsB and dmsC | -
G3PD7: Glycerol-3-phosphate dehydrogenase (demethylmenaquinone-8) | 2-Demethylmenaquinone 8 + Glycerol 3-phosphate -> 2-Demethylmenaquinol 8 + Dihydroxyacetone phosphate | cytosol | 1.1.99.5 | glpA and glpB and glpC | -
TMAOR2: Trimethylamine N-oxide reductase (demethylmenaquinol 8) | 2-Demethylmenaquinol 8 + H+ + Trimethylamine N-oxide -> 2-Demethylmenaquinone 8 + H2O + Trimethylamine | cytosol | - | dmsA and dmsB and dmsC | -
HYD3pp: Hydrogenase (Demethylmenaquinone-8: 2 protons) (periplasm) | 2-Demethylmenaquinone 8 [cytosol] + Hydrogen [cytosol] + 2 H+ [cytosol] -> 2-Demethylmenaquinol 8 [cytosol] + 2 H+ [periplasm] | several | 1.18.99.1 | (hyaA and hyaB and hyaC) or (hybC and hybB and hybA and hybO) | -
TMAOR2pp: Trimethylamine N-oxide reductase (demethylmenaquinol 8) (periplasm) | 2-Demethylmenaquinol 8 [cytosol] + H+ [periplasm] + Trimethylamine N-oxide [periplasm] -> 2-Demethylmenaquinone 8 [cytosol] + H2O [periplasm] + Trimethylamine [periplasm] | several | - | torC and torA | -
NADH18pp: NADH dehydrogenase (demethylmenaquinone-8 & 3 protons) (periplasm) | 2-Demethylmenaquinone 8 [cytosol] + 4 H+ [cytosol] + NADH [cytosol] -> 2-Demethylmenaquinol 8 [cytosol] + 3 H+ [periplasm] + NAD+ [cytosol] | several | 1.6.5.3 | nuoN and nuoM and nuoL and nuoK and nuoJ and nuoI and nuoH and nuoG and nuoF and nuoE and nuoC and nuoB and nuoA | -
NADH9: NADH dehydrogenase (demethylmenaquinone-8 & 0 protons) | 2-Demethylmenaquinone 8 + H+ + NADH -> 2-Demethylmenaquinol 8 + NAD+ | cytosol | - | ndh | -
NADPHQR4: NADPH Quinone Reductase (2-Demethylmenaquinone-8) | 2-Demethylmenaquinone 8 + H+ + NADPH -> 2-Demethylmenaquinol 8 + NADP+ | cytosol | - | mdaB | -